Relations of Homo sapiens HDC in Recon X, through Pathway Commons
Pathway Commons derived these pairs by rule from the database's reactions. Any PMIDs belong to those reactions, and may not test the pair.

HDC catalyses a step that follows the step catalysed by CNDP1 [PMID 4026801, 14466899]; HACD1 [PMID 8602861, 8661012, 10395894, 10721716, 14466899, 15489334]; HACD2 [PMID 8602861, 8661012, 10395894, 10721716, 14466899, 15489334]; SLC15A3 [PMID 12905028, 14466899, 16289537, 17681807]; SLC15A4 [PMID 12905028, 14466899, 16289537, 17681807]; SLC25A11 [PMID 14466899, 14598172]; SLC38A2 [PMID 10747860, 10930503, 14466899]; SLC38A3 [PMID 10823827, 12845534, 14466899, 18195088]; SLC38A4 [PMID 11342143, 11414754, 14466899]; SLC38A5 [PMID 10823827, 12845534, 14466899, 18195088, 22767596]; SLC3A2 [PMID 11546643, 14466899, 18195088]; SLC6A14 [PMID 10747860, 10930503, 14466899]; SLC7A1 [PMID 12506130, 14466899, 14770310, 17494634]; SLC7A5 [PMID 14466899, 14770309, 14770310]; SLC7A6 [PMID 11546643, 14466899, 14770309, 14770310, 18195088]; SLC7A7 [PMID 11546643, 14466899, 18195088].
HDC catalyses a step that precedes the step catalysed by AOC1 [PMID 8144586, 8920635, 9653080, 10344773, 14466899, 15035803 and 1 more]; HNMT [PMID 1425659, 7943261, 8145732, 11566133, 14466899, 18154359 and 1 more]; SLC18A2 [PMID 12827358, 14466899, 15383652]; SLC22A2 [PMID 12883891, 14466899]; SLC22A3 [PMID 12883891, 14466899].
HDC controls consumption of L-histidine [PMID 14466899].
HDC controls production of histaminium [PMID 1425659, 14466899, 22767596].